TNNT1 (troponin T type 1 (skeletal, slow))
Signalling relations curated in SPIKE. Organism: Homo sapiens.

- Interacts with: TNNT1 (Y2H) [PMID 16189514]; TNNT1 (Y2H) [PMID 16189514]; ZMYND19 (IP) [PMID 16189514]; SMURF2 (Y2H) [PMID 18157088]; PLEKHF1 (IP) [PMID 16189514]; TRIM63 (Y2H) [PMID 18157088]; NINL (Y2H) [PMID 16189514]; PPFIA1 (IP) [PMID 16189514, 16713569]; CCDC85B (Y2H) [PMID 16189514]; PNMA1 (IP) [PMID 16169070, 16713569]; FXR2 (IP) [PMID 16189514, 16713569]; PSMC5 (IP) [PMID 16189514, 16713569]